Iron (part 4 of 4)
Homo sapiens, Comparative Toxicogenomics Database, MeSH D007501

- Chlorogenic Acid inhibits the reaction [[Arachidonic Acid co-treated with Iron] results in increased glutathione metabolic process], in Hep G2 Cells (PMID 30626086)
- Chlorogenic Acid inhibits the reaction [[[Arachidonic Acid co-treated with Iron] results in increased glutathione metabolic process] which results in decreased abundance of Glutathione], in Hep G2 Cells (PMID 30626086)
- p-coumaric acid inhibits the reaction [[Arachidonic Acid co-treated with Iron] results in increased glutathione metabolic process], in Hep G2 Cells (PMID 30626086)
- p-coumaric acid inhibits the reaction [[[Arachidonic Acid co-treated with Iron] results in increased glutathione metabolic process] which results in decreased abundance of Glutathione], in Hep G2 Cells (PMID 30626086)
- Plant Extracts inhibits the reaction [[Arachidonic Acid co-treated with Iron] results in increased glutathione metabolic process], in Hep G2 Cells (PMID 30626086)
- Plant Extracts inhibits the reaction [[[Arachidonic Acid co-treated with Iron] results in increased glutathione metabolic process] which results in decreased abundance of Glutathione], in Hep G2 Cells (PMID 30626086)
- [bioallethrin affects heme metabolic process] which affects the abundance of Iron, in Erythrocytes (PMID 32097678)
- Iron results in increased histone H3-K4 dimethylation, in Leukocytes, Mononuclear (PMID 21385672)
- Iron affects the reaction [[Nitric Oxide affects sequestering of metal ion] which affects histone H3-K9 dimethylation], in Breast, Cell Line, Tumor (PMID 23546878)
- [Particulate Matter results in increased abundance of Iron] which results in increased inflammatory response, in Lung (PMID 27586245)
- astragaloside A inhibits the reaction [[Iron-Dextran Complex results in increased abundance of Iron] which results in increased iron import into cell], in Retinal Pigment Epithelium, Cell Line (PMID 33285147)
- Deferiprone inhibits the reaction [[Iron-Dextran Complex results in increased abundance of Iron] which results in increased iron import into cell], in Retinal Pigment Epithelium, Cell Line (PMID 33285147)
- [Iron-Dextran Complex results in increased abundance of Iron] which results in increased iron import into cell, in Retinal Pigment Epithelium, Cell Line (PMID 33285147)
- [1,3-dichloro-2-propanol results in decreased iron ion homeostasis] which results in increased abundance of Iron, in Hep G2 Cells (PMID 35870111)
- 1-cyclopropyl-4-(4-((5-methyl-3-(3-(4-(trifluoromethoxy)phenyl)-1,2,4-oxadiazol-5-yl)-1H-pyrazol-1-yl)methyl)pyridin-2-yl)piperazine inhibits the reaction [[Etoposide affects iron ion homeostasis] which results in decreased abundance of Iron], in Lung, Cell Line, Tumor, Lysosomes (PMID 33969609)
- [7,8-Dihydro-7,8-dihydroxybenzo(a)pyrene 9,10-oxide affects iron ion homeostasis] which results in increased abundance of Iron, in Neurons, Cell Line, Tumor (PMID 36450496)
- [Acetaldehyde results in decreased iron ion homeostasis] which results in increased abundance of Iron, in Hep G2 Cells (PMID 35595033)
- [Acetaldehyde results in decreased iron ion homeostasis] which results in increased abundance of Iron, in Hepatocytes, Cell Line (PMID 35595033)
- ARNT protein affects the reaction [[Etoposide affects iron ion homeostasis] which results in decreased abundance of Iron], in Lung, Cell Line, Tumor, Lysosomes (PMID 33969609)
- [Cisplatin affects iron ion homeostasis] which results in decreased abundance of Iron, in Lung, Cell Line, Tumor, Lysosomes (PMID 33969609)
- Deferoxamine inhibits the reaction [[7,8-Dihydro-7,8-dihydroxybenzo(a)pyrene 9,10-oxide affects iron ion homeostasis] which results in increased abundance of Iron], in Neurons, Cell Line, Tumor (PMID 36450496)
- Dimethyl Fumarate inhibits the reaction [[1,3-dichloro-2-propanol results in decreased iron ion homeostasis] which results in increased abundance of Iron], in Hep G2 Cells (PMID 35870111)
- [Environmental Pollutants results in decreased iron ion homeostasis] which results in decreased abundance of Iron, in Semen (PMID 27592743)
- [Ethanol results in decreased iron ion homeostasis] which results in increased abundance of Iron, in Hep G2 Cells (PMID 35595033)
- [Ethanol results in decreased iron ion homeostasis] which results in increased abundance of Iron, in Hepatocytes, Cell Line (PMID 35595033)
- [Etoposide affects iron ion homeostasis] which results in decreased abundance of Iron, in Lung, Cell Line, Tumor, Lysosomes (PMID 33969609)
- ferric ammonium citrate inhibits the reaction [[Palmitic Acid affects iron ion homeostasis] which results in decreased abundance of Iron], in Hep G2 Cells (PMID 32283200)
- [[ferrostatin-1 co-treated with 7,8-Dihydro-7,8-dihydroxybenzo(a)pyrene 9,10-oxide] affects iron ion homeostasis] which results in increased abundance of Iron, in Neurons, Cell Line, Tumor (PMID 36450496)
- ferrostatin-1 inhibits the reaction [[1,3-dichloro-2-propanol results in decreased iron ion homeostasis] which results in increased abundance of Iron], in Hep G2 Cells (PMID 35870111)
- ferrostatin-1 inhibits the reaction [[7,8-Dihydro-7,8-dihydroxybenzo(a)pyrene 9,10-oxide affects iron ion homeostasis] which results in increased abundance of Iron], in Neurons, Cell Line, Tumor (PMID 36450496)
- [FTL protein affects iron ion homeostasis] which results in decreased abundance of Iron, in Lung, Cell Line, Tumor, Lysosomes (PMID 33969609)
- FTL protein inhibits the reaction [[Etoposide affects iron ion homeostasis] which results in decreased abundance of Iron], in Lung, Cell Line, Tumor, Lysosomes (PMID 33969609)
- HIF1A protein affects the reaction [[Etoposide affects iron ion homeostasis] which results in decreased abundance of Iron], in Lung, Cell Line, Tumor, Lysosomes (PMID 33969609)
- [Lipopolysaccharides affects iron ion homeostasis] which results in increased abundance of Iron, in Urinary Bladder, Epithelial Cells, Cell Line, Tumor (PMID 37702107)
- [Oxygen deficiency affects iron ion homeostasis] which results in decreased abundance of Iron, in Lung, Cell Line, Tumor, Lysosomes (PMID 33969609)
- [Palmitic Acid affects iron ion homeostasis] which results in decreased abundance of Iron, in Hep G2 Cells (PMID 32283200)
- [[Patulin co-treated with RSL3 compound] affects iron ion homeostasis] which results in increased abundance of Iron, in Kidney Tubules, Proximal, Cell Line, Transformed (PMID 35772596)
- [[Patulin co-treated with RSL3 compound] affects iron ion homeostasis] which results in increased abundance of Iron, in HEK293 Cells (PMID 35772596)
- [RSL3 compound affects iron ion homeostasis] which results in increased abundance of Iron, in Kidney Tubules, Proximal, Cell Line, Transformed (PMID 35772596)
- [RSL3 compound affects iron ion homeostasis] which results in increased abundance of Iron, in HEK293 Cells (PMID 35772596)
- [shogaol affects iron ion homeostasis] which results in increased abundance of Iron, in Uterus, Cell Line, Tumor (PMID 36341865)
- Silybin inhibits the reaction [[Acetaldehyde results in decreased iron ion homeostasis] which results in increased abundance of Iron], in Hep G2 Cells (PMID 35595033)
- Silybin inhibits the reaction [[Acetaldehyde results in decreased iron ion homeostasis] which results in increased abundance of Iron], in Hepatocytes, Cell Line (PMID 35595033)
- Silybin inhibits the reaction [[Ethanol results in decreased iron ion homeostasis] which results in increased abundance of Iron], in Hep G2 Cells (PMID 35595033)
- Silybin inhibits the reaction [[Ethanol results in decreased iron ion homeostasis] which results in increased abundance of Iron], in Hepatocytes, Cell Line (PMID 35595033)
- [Thiazoles binds to indoline] promotes the reaction [[1,3-dichloro-2-propanol results in decreased iron ion homeostasis] which results in increased abundance of Iron], in Hep G2 Cells (PMID 35870111)
- Tolterodine Tartrate inhibits the reaction [[Lipopolysaccharides affects iron ion homeostasis] which results in increased abundance of Iron], in Urinary Bladder, Epithelial Cells, Cell Line, Tumor (PMID 37702107)
- [Trabectedin affects iron ion homeostasis] which results in increased abundance of Iron, in A549 Cells (PMID 36396105)
- [Ozone results in increased iron ion transport] which results in increased import of Iron, in Bronchi, Epithelial Cells, Cells, Cultured (PMID 24862973)
- [Cytarabine co-treated with [[ferric ammonium citrate results in increased abundance of Iron] co-treated with [Fatty Acids, Omega-3 results in increased abundance of [Eicosapentaenoic Acid co-treated with Docosahexaenoic Acids]]]] results in increased lactate dehydrogenase activity, in B-Lymphocytes, Cell Line, Tumor, Extracellular Fluid (PMID 39613235)
- [Cytarabine co-treated with [ferric ammonium citrate results in increased abundance of Iron]] results in increased lactate dehydrogenase activity, in B-Lymphocytes, Cell Line, Tumor, Extracellular Fluid (PMID 39613235)
- [[ferric ammonium citrate results in increased abundance of Iron] co-treated with [Fatty Acids, Omega-3 results in increased abundance of [Eicosapentaenoic Acid co-treated with Docosahexaenoic Acids]]] results in increased lactate dehydrogenase activity, in B-Lymphocytes, Cell Line, Tumor, Extracellular Fluid (PMID 39613235)
- [[ferric ammonium citrate results in increased abundance of Iron] which co-treated with Fatty Acids, Omega-3] results in increased lactate dehydrogenase activity, in B-Lymphocytes, Cell Line, Tumor, Extracellular Fluid (PMID 39613235)
- [Iron co-treated with Ascorbic Acid] results in increased lipid catabolic process, in Liver (PMID 8968052)
- [Iron co-treated with NADP analog] results in increased lipid catabolic process, in Liver (PMID 8968052)
- Iron promotes the reaction [[Arsenic affects lipid catabolic process] which results in increased abundance of Malondialdehyde], in Hep G2 Cells (PMID 31739468)
- isoquercitrin inhibits the reaction [[Iron co-treated with Ascorbic Acid] results in increased lipid catabolic process], in Liver (PMID 8968052)
- isoquercitrin inhibits the reaction [[Iron co-treated with NADP analog] results in increased lipid catabolic process], in Liver (PMID 8968052)
- Quercetin inhibits the reaction [[Iron co-treated with Ascorbic Acid] results in increased lipid catabolic process], in Liver (PMID 8968052)
- Quercetin inhibits the reaction [[Iron co-treated with NADP analog] results in increased lipid catabolic process], in Liver (PMID 8968052)
- Rutin inhibits the reaction [[Iron co-treated with Ascorbic Acid] results in increased lipid catabolic process], in Liver (PMID 8968052)
- Rutin inhibits the reaction [[Iron co-treated with NADP analog] results in increased lipid catabolic process], in Liver (PMID 8968052)
- 6-hydroxy-2,5,7,8-tetramethylchroman-2-carboxylic acid inhibits the reaction [[Iron co-treated with Ascorbic Acid] results in increased membrane lipid catabolic process], in Spermatozoa (PMID 10690761)
- Carmustine promotes the reaction [protocatechuic acid promotes the reaction [Iron results in increased membrane lipid catabolic process]], in Salivary Glands, Cell Line, Tumor (PMID 12570031)
- Carmustine promotes the reaction [protocatechuic acid promotes the reaction [Iron results in increased membrane lipid catabolic process]], in Gingiva, Epithelial Cells, Cell Line (PMID 12570031)
- Deferoxamine inhibits the reaction [Iron results in increased membrane lipid catabolic process], in Cell Line, Tumor (PMID 12401952)
- [Iron co-treated with Ascorbic Acid] results in increased membrane lipid catabolic process, in Spermatozoa (PMID 10690761)
- Iron results in increased membrane lipid catabolic process, in Blood (PMID 10703678)
- Iron results in increased membrane lipid catabolic process, in Cell Line, Tumor (PMID 12401952)
- Iron results in increased membrane lipid catabolic process, in Salivary Glands, Cell Line, Tumor (PMID 12570031)
- Iron results in increased membrane lipid catabolic process, in Gingiva, Epithelial Cells, Cell Line (PMID 12570031)
- Melatonin inhibits the reaction [[Iron co-treated with Ascorbic Acid] results in increased membrane lipid catabolic process], in Spermatozoa (PMID 10690761)
- protocatechuic acid promotes the reaction [Iron results in increased membrane lipid catabolic process], in Salivary Glands, Cell Line, Tumor (PMID 12570031)
- protocatechuic acid promotes the reaction [Iron results in increased membrane lipid catabolic process], in Gingiva, Epithelial Cells, Cell Line (PMID 12570031)
- [Vitamin E results in increased abundance of alpha-Tocopherol] inhibits the reaction [Iron results in increased membrane lipid catabolic process], in Blood (PMID 10703678)
- Iron deficiency results in decreased metal ion homeostasis, in Blood (PMID 24315962)
- [Iron deficiency results in decreased metal ion homeostasis] which results in increased abundance of Lead, in Blood (PMID 24315962)
- [teferrol results in increased metal ion homeostasis] which results in increased abundance of Iron, in Blood (PMID 24315962)
- [Acetaminophen co-treated with [ferric nitrate results in increased abundance of Iron]] results in increased mitochondrial depolarization, in Hep G2 Cells, Mitochondrial Membranes (PMID 31678598)
- Iron promotes the reaction [Arsenic results in increased mitochondrial depolarization], in Hep G2 Cells, Mitochondria (PMID 31739468)
- Rifampin inhibits the reaction [[Acetaminophen co-treated with [ferric nitrate results in increased abundance of Iron]] results in increased mitochondrial depolarization], in Hep G2 Cells, Mitochondrial Membranes (PMID 31678598)
- [[[Fatty Acids, Omega-3 results in increased abundance of [Eicosapentaenoic Acid co-treated with Docosahexaenoic Acids]] co-treated with [ferric ammonium citrate results in increased abundance of Iron]] co-treated with Cytarabine] affects mitotic cell cycle process, in B-Lymphocytes, Cell Line, Tumor (PMID 39613235)
- [[[[Fatty Acids, Omega-3 results in increased abundance of [Eicosapentaenoic Acid co-treated with Docosahexaenoic Acids]] co-treated with [ferric ammonium citrate results in increased abundance of Iron]] co-treated with Cytarabine] affects mitotic cell cycle process] which results in increased mitotic G1 phase, in B-Lymphocytes, Cell Line, Tumor (PMID 39613235)
- [Arachidonic Acid co-treated with Iron] results in increased negative regulation of cell population proliferation, in Hep G2 Cells (PMID 30626086)
- caffeic acid inhibits the reaction [[Arachidonic Acid co-treated with Iron] results in increased negative regulation of cell population proliferation], in Hep G2 Cells (PMID 30626086)
- Catechin inhibits the reaction [[Arachidonic Acid co-treated with Iron] results in increased negative regulation of cell population proliferation], in Hep G2 Cells (PMID 30626086)
- Chlorogenic Acid inhibits the reaction [[Arachidonic Acid co-treated with Iron] results in increased negative regulation of cell population proliferation], in Hep G2 Cells (PMID 30626086)
- p-coumaric acid inhibits the reaction [[Arachidonic Acid co-treated with Iron] results in increased negative regulation of cell population proliferation], in Hep G2 Cells (PMID 30626086)
- Plant Extracts inhibits the reaction [[Arachidonic Acid co-treated with Iron] results in increased negative regulation of cell population proliferation], in Hep G2 Cells (PMID 30626086)
- Iron results in increased positive regulation of apoptotic process, in A549 Cells (PMID 26039747)
- [di-2-pyridylketone-4,4-dimethyl-3-thiosemicarbazone binds to Iron] which results in increased positive regulation of autophagy, in Pancreas, Cell Line, Tumor (PMID 24532803)
- NDRG1 protein inhibits the reaction [[di-2-pyridylketone-4,4-dimethyl-3-thiosemicarbazone binds to Iron] which results in increased positive regulation of autophagy], in Pancreas, Cell Line, Tumor (PMID 24532803)
- FTH1 promotes the reaction [Iron inhibits the reaction [Ascorbic Acid results in increased positive regulation of cell death]], in PC-3 Cells (PMID 39914626)
- Iron inhibits the reaction [Ascorbic Acid results in increased positive regulation of cell death], in PC-3 Cells (PMID 39914626)
- Iron promotes the reaction [Arsenic affects positive regulation of cell migration], in Keratinocytes, Cells, Cultured (PMID 23100159)
- Iron promotes the reaction [Arsenic affects positive regulation of cell migration], in Skin, Keratinocytes, Cell Line, Transformed (PMID 23100159)
- Iron promotes the reaction [Arsenic affects positive regulation of cell population proliferation], in Keratinocytes, Cells, Cultured (PMID 23100159)
- Iron promotes the reaction [Arsenic affects positive regulation of cell population proliferation], in Skin, Keratinocytes, Cell Line, Transformed (PMID 23100159)
- Iron promotes the reaction [Diquat results in increased positive regulation of necrotic cell death], in Kidney Cortex, Kidney Tubules, Proximal, Epithelial Cells, Cell Line (PMID 38128689)
- [Arachidonic Acid co-treated with Iron] results in increased positive regulation of reactive oxygen species biosynthetic process, in Hep G2 Cells (PMID 30626086)
- caffeic acid inhibits the reaction [[Arachidonic Acid co-treated with Iron] results in increased positive regulation of reactive oxygen species biosynthetic process], in Hep G2 Cells (PMID 30626086)
- Catechin inhibits the reaction [[Arachidonic Acid co-treated with Iron] results in increased positive regulation of reactive oxygen species biosynthetic process], in Hep G2 Cells (PMID 30626086)
- Chlorogenic Acid inhibits the reaction [[Arachidonic Acid co-treated with Iron] results in increased positive regulation of reactive oxygen species biosynthetic process], in Hep G2 Cells (PMID 30626086)
- p-coumaric acid inhibits the reaction [[Arachidonic Acid co-treated with Iron] results in increased positive regulation of reactive oxygen species biosynthetic process], in Hep G2 Cells (PMID 30626086)
- Plant Extracts inhibits the reaction [[Arachidonic Acid co-treated with Iron] results in increased positive regulation of reactive oxygen species biosynthetic process], in Hep G2 Cells (PMID 30626086)
- astragaloside A inhibits the reaction [[[Iron-Dextran Complex results in increased abundance of Iron] which affects protein import into nucleus] which results in increased import of RELA protein], in Retinal Pigment Epithelium, Cell Line (PMID 33285147)
- Deferiprone inhibits the reaction [[[Iron-Dextran Complex results in increased abundance of Iron] which affects protein import into nucleus] which results in increased import of RELA protein], in Retinal Pigment Epithelium, Cell Line (PMID 33285147)
- [Iron-Dextran Complex results in increased abundance of Iron] which affects protein import into nucleus, in Retinal Pigment Epithelium, Cell Line (PMID 33285147)
- [[Iron-Dextran Complex results in increased abundance of Iron] which affects protein import into nucleus] which results in increased import of RELA protein, in Retinal Pigment Epithelium, Cell Line (PMID 33285147)
- [Particulate Matter results in increased abundance of Iron] which results in increased protein import into nucleus, in Bronchi, Epithelial Cells, Cell Line (PMID 26419736)
- [[Particulate Matter results in increased abundance of Iron] which results in increased protein import into nucleus] which results in increased import of NFE2L2 protein, in Bronchi, Epithelial Cells, Cell Line (PMID 26419736)
- SB 203580 inhibits the reaction [[[Iron-Dextran Complex results in increased abundance of Iron] which affects protein import into nucleus] which results in increased import of RELA protein], in Retinal Pigment Epithelium, Cell Line (PMID 33285147)
- U 0126 inhibits the reaction [[[Iron-Dextran Complex results in increased abundance of Iron] which affects protein import into nucleus] which results in increased import of RELA protein], in Retinal Pigment Epithelium, Cell Line (PMID 33285147)
- BECN1 protein affects the reaction [Hydrogen Peroxide inhibits the reaction [[[ferric ammonium citrate results in increased abundance of Iron] which results in increased protein lipidation] which results in increased lipidation of MAP1LC3B protein]], in Endometrium, Stromal Cells, Cells, Cultured (PMID 34826546)
- Chloroquine promotes the reaction [[[ferric ammonium citrate results in increased abundance of Iron] which results in increased protein lipidation] which results in increased lipidation of MAP1LC3B protein], in Endometrium, Stromal Cells, Cells, Cultured (PMID 34826546)
- Chloroquine promotes the reaction [olaparib promotes the reaction [[[ferric ammonium citrate results in increased abundance of Iron] which results in increased protein lipidation] which results in increased lipidation of MAP1LC3B protein]], in Endometrium, Stromal Cells, Cells, Cultured (PMID 34826546)
- [ferric ammonium citrate results in increased abundance of Iron] which results in increased protein lipidation, in Endometrium, Stromal Cells, Cells, Cultured (PMID 34826546)
- [[ferric ammonium citrate results in increased abundance of Iron] which results in increased protein lipidation] which results in increased lipidation of MAP1LC3B protein, in Endometrium, Stromal Cells, Cells, Cultured (PMID 34826546)
- Hydrogen Peroxide inhibits the reaction [Chloroquine promotes the reaction [[[ferric ammonium citrate results in increased abundance of Iron] which results in increased protein lipidation] which results in increased lipidation of MAP1LC3B protein]], in Endometrium, Stromal Cells, Cells, Cultured (PMID 34826546)
- Hydrogen Peroxide inhibits the reaction [[[ferric ammonium citrate results in increased abundance of Iron] which results in increased protein lipidation] which results in increased lipidation of MAP1LC3B protein], in Endometrium, Stromal Cells, Cells, Cultured (PMID 34826546)
- olaparib promotes the reaction [Chloroquine promotes the reaction [[[ferric ammonium citrate results in increased abundance of Iron] which results in increased protein lipidation] which results in increased lipidation of MAP1LC3B protein]], in Endometrium, Stromal Cells, Cells, Cultured (PMID 34826546)
- olaparib promotes the reaction [[[ferric ammonium citrate results in increased abundance of Iron] which results in increased protein lipidation] which results in increased lipidation of MAP1LC3B protein], in Endometrium, Stromal Cells, Cells, Cultured (PMID 34826546)
- PARP1 protein affects the reaction [Chloroquine promotes the reaction [[[ferric ammonium citrate results in increased abundance of Iron] which results in increased protein lipidation] which results in increased lipidation of MAP1LC3B protein]], in Endometrium, Stromal Cells, Cells, Cultured (PMID 34826546)
- SIRT1 protein affects the reaction [[[ferric ammonium citrate results in increased abundance of Iron] which results in increased protein lipidation] which results in increased lipidation of MAP1LC3B protein], in Endometrium, Stromal Cells, Cells, Cultured (PMID 34826546)
- Acetylcysteine inhibits the reaction [[Iron co-treated with Ascorbic Acid] results in increased protein oxidation], in Lung, Epithelial Cells, Cell Line, Tumor (PMID 26381084)
- [Iron co-treated with Ascorbic Acid] results in increased protein oxidation, in Lung, Epithelial Cells, Cell Line, Tumor (PMID 26381084)
- [Acetaminophen co-treated with [ferric nitrate results in increased abundance of Iron]] results in increased reactive oxygen species biosynthetic process, in Hep G2 Cells, Intracellular Space (PMID 31678598)
- [Arachidonic Acid co-treated with Iron] results in increased reactive oxygen species biosynthetic process, in Hep G2 Cells (PMID 27916511)
- Drugs, Chinese Herbal inhibits the reaction [[Arachidonic Acid co-treated with Iron] results in increased reactive oxygen species biosynthetic process], in Hep G2 Cells (PMID 27916511)
- Iron affects the reaction [Particulate Matter results in increased reactive oxygen species biosynthetic process], in Bronchi, Epithelial Cells (PMID 25673499)
- Iron results in increased reactive oxygen species biosynthetic process, in HeLa Cells (PMID 36524533)
- [Particulate Matter results in increased abundance of Iron] which results in increased reactive oxygen species biosynthetic process, in Bronchi, Epithelial Cells, Cell Line (PMID 26419736)
- Plant Extracts inhibits the reaction [[Arachidonic Acid co-treated with Iron] results in increased reactive oxygen species biosynthetic process], in Hep G2 Cells (PMID 27916511)
- Rifampin inhibits the reaction [[Acetaminophen co-treated with [ferric nitrate results in increased abundance of Iron]] results in increased reactive oxygen species biosynthetic process], in Hep G2 Cells, Intracellular Space (PMID 31678598)
- [Arsenic co-treated with Iron] affects reactive oxygen species metabolic process, in Hep G2 Cells, Intracellular Space (PMID 31739468)
- [[Arsenic co-treated with Iron] affects reactive oxygen species metabolic process] which results in increased abundance of Reactive Oxygen Species, in Hep G2 Cells, Intracellular Space (PMID 31739468)
- BECN1 protein affects the reaction [[ferric ammonium citrate results in increased abundance of Iron] promotes the reaction [[Hydrogen Peroxide affects reactive oxygen species metabolic process] which results in increased abundance of Reactive Oxygen Species]], in Endometrium, Stromal Cells, Cells, Cultured, Mitochondria (PMID 34826546)
- [ferric ammonium citrate results in increased abundance of Iron] promotes the reaction [[Hydrogen Peroxide affects reactive oxygen species metabolic process] which results in increased abundance of Reactive Oxygen Species], in Endometrium, Stromal Cells, Cells, Cultured, Mitochondria (PMID 34826546)
- [[Isoniazid results in increased abundance of pyridoxal isonicotinoyl hydrazone] which results in decreased abundance of Iron] which affects regulation of heme biosynthetic process, in Hepatocytes (PMID 30517741)
- [2-hydroxy-1-naphthylaldehyde isonicotinoyl hydrazone affects regulation of iron ion transmembrane transport] which affects the abundance of Iron, in Cell Line, Tumor (PMID 10397746)
- [Deferoxamine affects regulation of iron ion transmembrane transport] which affects the abundance of Iron, in Cell Line, Tumor (PMID 10397746)
- AICA ribonucleotide inhibits the reaction [[Arachidonic Acid co-treated with Iron] affects regulation of mitochondrial membrane potential], in Hep G2 Cells (PMID 27916511)
- [Arachidonic Acid co-treated with Iron] affects regulation of mitochondrial membrane potential, in Hep G2 Cells (PMID 27916511)
- Chlorogenic Acid inhibits the reaction [[Arachidonic Acid co-treated with Iron] affects regulation of mitochondrial membrane potential], in Hep G2 Cells (PMID 27916511)
- dorsomorphin inhibits the reaction [Drugs, Chinese Herbal inhibits the reaction [[Arachidonic Acid co-treated with Iron] affects regulation of mitochondrial membrane potential]], in Hep G2 Cells (PMID 27916511)
- dorsomorphin inhibits the reaction [Plant Extracts inhibits the reaction [[Arachidonic Acid co-treated with Iron] affects regulation of mitochondrial membrane potential]], in Hep G2 Cells (PMID 27916511)
- Drugs, Chinese Herbal inhibits the reaction [[Arachidonic Acid co-treated with Iron] affects regulation of mitochondrial membrane potential], in Hep G2 Cells (PMID 27916511)
- Plant Extracts inhibits the reaction [[Arachidonic Acid co-treated with Iron] affects regulation of mitochondrial membrane potential], in Hep G2 Cells (PMID 27916511)
- Deferoxamine inhibits the reaction [[Glutathione co-treated with Iron] results in increased response to oxidative stress], in U937 Cells (PMID 12030366)
- Deferoxamine inhibits the reaction [Iron results in increased response to oxidative stress], in Cell Line, Tumor (PMID 12401952)
- [Glutathione co-treated with Iron] results in increased response to oxidative stress, in U937 Cells (PMID 12030366)
- Iron results in increased response to oxidative stress, in Blood (PMID 10703678)
- Iron results in increased response to oxidative stress, in Cell Line, Tumor (PMID 12401952)
- serine-borate complex inhibits the reaction [[Glutathione co-treated with Iron] results in increased response to oxidative stress], in U937 Cells (PMID 12030366)
- Vitamin E inhibits the reaction [[Glutathione co-treated with Iron] results in increased response to oxidative stress], in U937 Cells (PMID 12030366)
- Vitamin E inhibits the reaction [Iron results in increased response to oxidative stress], in Blood (PMID 10703678)
- Iron affects the reaction [Nitric Oxide affects sequestering of metal ion], in Breast, Cell Line, Tumor (PMID 23546878)
- Iron promotes the reaction [Arsenic results in decreased superoxide dismutase activity], in Hep G2 Cells (PMID 31739468)
